Organism: Homo sapiens

Regulation collected from pathway and interaction resources:
1. AKT1 (RAC-alpha serine/threonine-protein kinase) acts on [this gene product] [PhosphoSite, iPTMnet; PMID 10212274, 25342465]
2. SRC (Proto-oncogene tyrosine-protein kinase Src) acts on [this gene product] [PhosphoSite, SIGNOR, Sparser, iPTMnet; PMID 21049038, 26157545]
3. RAF1 (RAF proto-oncogene serine/threonine-protein kinase) acts on [this gene product] [PhosphoPoint, SPIKE; PMID 15314064]
4. Signalling regulators without a cited paper, each activates [this gene product]: ELANE, MAPK11, MAPK14 [Wang]
5. ESR1 (Estrogen receptor) induces transcription of [this gene product] [DoRothEA-A, ENCODE-proximal, ExTRI, HTRIdb, KEGG, PAZAR, ReMap, RegNetwork, TRED, TRRUST, DoRothEA confidence A; PMID 11026574, 18414489]
6. KLF4 (Krueppel-like factor 4) induces transcription of [this gene product] [TRRUST, DoRothEA confidence D; PMID 10859317]
7. MEIS1 (Homeobox protein Meis1) induces transcription of [this gene product] [ExTRI, NTNU.Curated, Pavlidis2021; PMID 20808819]
8. MEIS2 (Homeobox protein Meis2) induces transcription of [this gene product] [ExTRI, NTNU.Curated; PMID 20808819]
9. SALL4 (Sal-like protein 4) induces transcription of [this gene product] [ExTRI, NTNU.Curated; PMID 23175232]
10. SNAI2 (Zinc finger protein SNAI2) represses transcription of [this gene product] [GEREDB, GOA; PMID 15737616]
11. SP1 (Transcription factor Sp1) induces transcription of [this gene product] [ENCODE-distal, RegNetwork, TFactS, TRED, TRRD, TRRUST, DoRothEA confidence A; PMID 10859317]
12. Transcription factors without a cited paper, each induces transcription of [this gene product]: ESR1+NCOA1, ESR1+NCOA2, ESR1+NCOA3, ESR2+NCOA1, ESR2+NCOA2, ESR2+NCOA3 [KEGG-MEDICUS]
13. Small molecules without a cited paper, each acts on [this gene product]: 5743 [CancerDrugsDB]
14. Linc00974 acts on [this gene product] [ncRDeathDB; PMID 25476897]
15. miR-642 acts on [this gene product] [ncRDeathDB; PMID 25476897]
16. Phosphorylation at Ser35 by AKT1 [PhosphoSite]
17. Phosphorylation at Tyr391 by SRC [PhosphoSite, SIGNOR, Sparser; PMID 21049038, 26157545]
18. Binding partners, no direction known: ABI2 [HPRD, HuRI, SPIKE; PMID 16189514]; AIRIM [HuRI, IntAct; PMID 25416956, 32296183]; APC [SPIKE; PMID 20936779]; DEPP1 [HPRD, SPIKE; PMID 16189514, 16713569]; DGCR6L [HPRD, SPIKE; PMID 16189514]; DMD [HPRD, Lit-BM-17, SPIKE; PMID 16000376, 17145710]; EXOC8 [HPRD, HuRI, IntAct, SPIKE; PMID 16189514, 32296183]; FAM107A [HPRD, SPIKE; PMID 16189514]; FANCG [HPRD, SPIKE; PMID 16189514]; GFAP [HINT, HuRI, IntAct; PMID 25910212, 32296183, 32814053]; HGS [HPRD, HuRI, IntAct, SPIKE; PMID 16189514, 32296183, 16713569]; KRT15 [HPRD, SPIKE; PMID 16189514]; KRT2 [HINT, HuRI, IntAct; PMID 25910212, 25416956, 31515488, 32296183]; KRT6B [HPRD, HuRI, IntAct, SPIKE; PMID 16189514, 32296183]; KRT80 [HuRI, IntAct; PMID 32296183]; PCM1 [HPRD, SPIKE; PMID 16189514]; PLEKHA5 [SPIKE; PMID 20936779]; PNN [HPRD, Lit-BM-17; PMID 10809736]; PRPH [HuRI, IntAct; PMID 32296183, 32814053]; SFI1 [HPRD, SPIKE; PMID 16189514]; TBC1D7 [HuRI, IntAct; PMID 25416956, 31515488, 32296183]; TUBG1 [HPRD, MPPI; PMID 10444072]; USHBP1 [HPRD, SPIKE; PMID 16189514, 16713569]; ZNF638 [HPRD, SPIKE; PMID 16189514]

Intercellular roles and location: ecm, intracellular

Target: KRT19
Identifier: P08727
Protein name: Keratin, type I cytoskeletal 19